# NrdR - Desulfuromonadales

Organism: Desulfuromonadales
Source: RegPrecise 3
Regulator type: Transcription factor
Regulation mode: repressor
Genomes: Geobacter uraniumreducens Rf4 (1 genes); Geobacter sulfurreducens PCA (1 genes); Geobacter metallireducens GS-15 (1 genes); Desulfuromonas acetoxidans DSM 684 (7 genes); Geobacter sp. FRC-32 (1 genes); Pelobacter carbinolicus str. DSM 2380 (1 genes); Pelobacter propionicus DSM 2379 (1 genes); Geobacter lovleyi SZ (4 genes); Geobacter sp. M21 (1 genes)
Most common sites: GCCATACATGTTGTGG, CCACAAAATGTGGTAT, ACACCATATATATTGT, ACCATATATATTGTGG, GCCATACATATTGTGG, GAACAACATGTTGTAG

Regulated gene orthologs, most conserved first:
- nrdJ (Ribonucleotide reductase of class II (coenzyme B12-dependent) (EC 1.17.4.1)): 9 of 9 genomes (Gura_2259, GSU1871, Gmet_1297, Dace_1005, Geob_3024, Pcar_1852, Ppro_2498, Glov_2318, GM21_3073)
- nrdD (Ribonucleotide reductase of class III (anaerobic), large subunit (EC 1.17.4.2)): 2 of 9 genomes (Dace_0338, Glov_1779)
- nrdG (Ribonucleotide reductase of class III (anaerobic), activating protein (EC 1.97.1.4)): 2 of 9 genomes (Dace_0336, Glov_1781)
- nrdD fragment (Ribonucleotide reductase of class III (anaerobic), large subunit (EC 1.17.4.2)): 1 of 9 genomes (Dace_0337)

Biological process: Deoxyribonucleotide biosynthesis
Effector: Deoxyribonucleotides
Regulator family: NrdR
